MNXR164654: reaction in the MetaNetX namespace

Reaction: a holo-[CmlP-peptidyl-carrier protein] (MNXM1089872) + 2 NAD(P) (MNXM137) + (1R,2R)-2-amino-1-(4-aminophenyl)propane-1,3-diol (MNXM746954) = 2 NAD(P)H (MNXM162231) + O-(S-(2R)-2-(4-aminophenyl)-L-serylpantetheine-4'-phosphoryl)serine residue (MNXM743021)
Not balanced or not checked.
Compounds:
- a holo-[CmlP-peptidyl-carrier protein] (MNXM1089872; metacycM:holo-CmlP-Peptidyl-Carrier-Proteins), C14H25N3O8PS*2, charge -1, SMILES [*]N[C@@H](COP(=O)([O-])OCC(C)(C)[C@@H](O)C(=O)NCCC(=O)NCCS)C([*])=O
- NAD(P) (MNXM137; metacycM:NAD-P-OR-NOP), C21H25N7O14P2*, charge -1, SMILES [*]O[C@@H]1[C@H](O)[C@@H](COP(=O)([O-])OP(=O)([O-])OC[C@H]2O[C@@H]([N+]3=CC=CC(C(N)=O)=C3)[C@H](O)[C@@H]2O)O[C@H]1N1C=NC2=C(N)N=CN=C21
- (1R,2R)-2-amino-1-(4-aminophenyl)propane-1,3-diol (MNXM746954; chebi:143073), C9H15N2O2, charge 1, SMILES NC1=CC=C([C@@H](O)[C@H]([NH3+])CO)C=C1
- NAD(P)H (MNXM162231; metacycM:NADH-P-OR-NOP), C21H26N7O14P2*, charge -2, SMILES [*]O[C@@H]1[C@H](O)[C@@H](COP(=O)([O-])OP(=O)([O-])OC[C@H]2O[C@@H](N3C=CCC(C(N)=O)=C3)[C@H](O)[C@@H]2O)O[C@H]1N1C=NC2=C1N=CN=C2N
- O-(S-(2R)-2-(4-aminophenyl)-L-serylpantetheine-4'-phosphoryl)serine residue (MNXM743021; chebi:142857), C23H36N5O10PS*2, charge 0, SMILES [*]N[C@@H](COP(=O)([O-])OCC(C)(C)[C@@H](O)C(=O)NCCC(=O)NCCSC(=O)[C@@H]([NH3+])[C@H](O)C1=CC=C(N)C=C1)C([*])=O

The same reaction in each source database:
- MetaCyc RXN-20203: 2-(4-aminophenyl)-L-seryl-[CmlP-peptidyl-carrier-protein] + 2 NAD(P)H + 2 H+ => (1R,2R)-2-amino-1-(4-aminophenyl)propane-1,3-diol + a holo-[CmlP-peptidyl-carrier protein] + 2 NAD(P)+
